Pkp1 (MGI:MGI:1328359)
GO-CAM causal activity model. Organism: Mus musculus.

Annotated activities:
- Pkp1 has protein binding; input Dsc1 [PMID 14673151]
- Pkp1 has protein binding; input Ctnnb1 [PMID 17535849]
Other statements:
- Pkp1 (located in desmosome (part of keratinocyte)) [PMID 18496566]